Regulon: CsoR regulon
Species: Nocardia farcinica IFM 10152
Database: RegPrecise 3
Biological process: Copper resistance
Effector: Copper ion, (Cu+)
Regulator family: CsoR
Regulator locus tag: nfa8420
Regulog: CsoR - Nocardiaceae
Regulator type: Transcription factor
Regulation mode: repressor
Size: 3 genes in 2 operons
Method: comparative genomics reconstruction; positions are relative to the first gene's start codon

Regulated operons:
- csoR. Site: GTACCCTAGGGGGGTAT at -60 (score 5.6). Genes: csoR (nfa8420): Copper resistance transcriptional regulator CsoR, CsoR family.
- nfa1610-copA. Site: GTACCCTAGGGGGGTAT at -27 (score 5.6). Genes: nfa1610: Putative secreted protein; copA (nfa1600): Copper-translocating P-type ATPase (EC 3.6.3.4).
